N-(1,3-dimethylbutyl)-N'-phenyl-1,4-phenylenediamine
Pimephales promelas, Comparative Toxicogenomics Database, MeSH C016096

N-(1,3-dimethylbutyl)-N'-phenyl-1,4-phenylenediamine affects the expression of mRNA:
- AACS, AADACL4, AANAT1, ABCA1, ABCA12, ABCA3B, ABCA4, ABCB4, ABCB6A, ABCB7, ABCC1, ABCC12, ABCC2, ABCC3, ABCC4, ABCD3A, ABCE1, ABCF1, ABCF2A, ABCF3, ABCG2D, ABHD14B, ABHD2A, ABHD4, ABI3BPB, ABLIM1A, ABRACL, ABRAXAS2, ABTB2B, ACAA2, ACANA, ACAP2, ACAT1, ACE, ACER1, ACER2, ACER3, ACF, ACHE, ACLY, ACO1, ACOT18, ACOT19, ACOT7, ACOX1, ACP2, ACP5B, ACSL1A, ACSL4A, ACSL6, ACSS2, ACTA2, ACTB2, ACTN1, ACTN4, ACTR2A, ACVR2BA, ACY1, ACY3.1, ADA, ADAM10A, ADAM17A, ADAM8B, ADAM9, ADAMTS10, ADAMTS12, ADAMTS14, ADAMTS15A, ADAMTS15B, ADAMTS2, ADAMTS6, ADAMTSL2, ADAP1, ADCY2, ADCY6A, ADD2, ADGRE5B.2, ADGRF3, ADGRG2, ADGRG4, ADGRG7, ADGRL4, ADH5, ADH8A, ADHFE1, ADI1, ADIPOR1A, ADIPOR1B, ADM2A, ADPRM, ADRM1, AEP1, AFF3, AFP4, AFTPHB, AGA, AGFG1A, AGMAT, AGMO, AGO3, AGPAT2, AGPAT3, AGPAT4, AGPS, AGT, AGTR1A, AHSA1A, AHSA1B, AIF1L, AIFM2, AIFM4, AK3, AKAP12A, AKIRIN1, AKR1B1.1, AKR1B1.2, AKT1, ALAS1, ALDH1A2, ALDH3A2B, ALDH3B1, ALDH5A1, ALDH6A1, ALDH9A1A.1, ALDOB, ALG12, ALG2, ALG5, ALG6, ALLC, ALOX5A, ALOX5B.2, ALOXE3, ALP3, ALPI.2, ALPK1, ALS2B, AMBP, AMDHD2, AMH, AMMECR1, AMPD1, AMPD2B, AMPD3A, AMPD3B, AMPH, AMT, AMY2A, ANAPC10, AND1 (PMID 39842856)
- AND2, ANGPT2, ANGPTL5, ANK1A, ANKK1, ANKRD24, ANKRD49, ANKRD55, ANKRD6B, ANKRD9, ANKS4B, ANO9A, ANO9B, ANPEPB, ANXA11A, ANXA11B, ANXA1A, ANXA3B, ANXA6, AOC1, AOX5, AP1AR, AP1M2, AP1S1, AP1S3B, AP2S1, AP3M1, AP4E1, AP5B1, AP5M1, APAF1, APCDD1L, APCS, APEX1, APOBB.1, APODA.1, APODA.2, APODB, AQP11, AQP1A.2, AQP3A, AQP7, AQP8A.1, ARAP1, ARCN1A, ARF1, ARF2A, ARF4B, ARF5, ARF6B, ARFGAP3, ARG2, ARHGAP10, ARHGAP11A, ARHGAP12A, ARHGAP19, ARHGAP32B, ARHGAP42A, ARHGDIA, ARHGDIG, ARHGEF16, ARHGEF18A, ARHGEF19, ARHGEF1A, ARHGEF25B, ARHGEF38, ARHGEF4, ARID3B, ARL1, ARL13A, ARL14, ARL6IP6, ARPC2, ARPC4, ARPC5A, ARR3A, ARRDC1, ARRDC1A, ARRDC3A, ARSA, ARV1, AS3MT, ASAH1B, ASAP2B, ASB10, ASB12B, ASB15A, ASB7, ASF1BA, ASF1BB, ASL, ASMTL, ASNS, ASPG, ASPM, ATE1, ATF3, ATF4B, ATF5B, ATF6, ATG16L2, ATG2B, ATG5, ATG9B, ATL2, ATL3, ATP13A1, ATP13A2, ATP13A3, ATP1A1B, ATP1A3B, ATP1B2A, ATP1B2B, ATP1B3A, ATP1B3B, ATP1B4, ATP23, ATP2A2B, ATP2C1, ATP6AP1B, ATP6V0A1B, ATP6V0A2B, ATP6V0E1, ATP6V1B2, ATP6V1BA, ATP6V1E1B, ATP7B, ATP8A1, ATP8B1, ATXN1, AUH, AURKA, B2M, B3GNT5B, B4GALT1L, B4GALT4, B4GALT5, B4GAT1, BACH1, BACH1A, BADB, BAG3, BAHD1, BAIAP2A, BAIAP2L1A, BAIAP2L1B, BARX2, BASP1, BAXA, BAXB (PMID 39842856)
- BCAR3, BCCIP, BCKDK, BCL10, BCL11AB, BCL2L1, BCO1, BCO1L, BCO2A, BCO2B, BCO2L, BDP1, BGNA, BICDL2, BIN2A, BIN2B, BIN3, BIRC5A, BIRC6, BLK, BLM, BLMH, BLVRA, BLVRB, BMI1A, BMP10, BMP3, BMP4, BMPER, BNIP3, BNIP3LB, BNIP4, BNIPL, BOLA3, BPIFCL, BPNT1, BRAP, BRD2A, BRD4, BRI3, BROX, BSCL2, BSG, BSPRY, BTBD10B, BTBD17, BTF3L4, BTG1, BTR02, BTR06, BTR12, BUB1, BUB1BB, BUB3, BXDC2, BZW1B, C10ORF90, C18ORF32, C1GALT1A, C1GALT1B, C1GALT1C1, C1QL3B, C1QTNF12, C1QTNF4, C1QTNF5, C1QTNF6A, C1QTNF6B, C3A.2, C3B.1, C4B, C7B, C8B, CA14, CA9, CAB39L, CAB39L1, CABLES1, CABLES2A, CACNA1H, CACNA1SA, CACNA1SB, CACNA2D4, CACNB1, CACNB4B, CACNG5B, CAHZ, CALB2A, CALB2B, CALCOCO1B, CALCRLA, CALD1A, CALD1B, CALHM1, CALHM3, CALM1, CALM2, CAMK1B, CAMK1DB, CAMK2A, CAMK2B, CAMK2D2, CAMKK1B, CANT1B, CANX, CAP2, CAPGB, CAPN3B, CAPN5A, CAPN5B, CAPN7, CAPSLA, CARD10, CARHSP1, CARMIL1, CARS1, CASP9, CASQ2, CASS4, CAV3, CAVIN4A, CBR1L, CBSA, CBSB, CBX6A, CBX7A, CCDC173, CCDC178, CCDC22, CCDC28A, CCDC3B, CCDC51, CCDC61, CCDC86, CCDC88B, CCL19A.2, CCL20A.3, CCL25A, CCL38A.5, CCN1L1, CCNA2, CCNB1, CCNB1IP1, CCNB2, CCNB3, CCR6B, CCS, CCT2, CCT3, CCT6A, CCT7 (PMID 39842856)
- CD151L, CD164, CD248A, CD274, CD276, CD2AP, CD4-1, CD44A, CD48, CD63, CD74A, CD81A, CD81B, CD83, CD99, CD99L2, CD9B, CDADC1, CDC20, CDC25B, CDC34A, CDC34B, CDC37, CDC40, CDC42, CDC42EP3, CDC42EP4A, CDC42EP4B, CDCA3, CDCA5, CDCA7A, CDCA7B, CDCA8, CDH1, CDH17, CDH27, CDIPT, CDK1, CDK13, CDK2AP2, CDK6, CDKN1A, CDO1, CDV3, CDX1A, CDX4, CECR2, CELSR1B, CEMIP, CENPA, CENPF, CENPI, CENPM, CENPT, CEP162, CEP170B, CEP55, CEP63, CERS5, CES3, CFAP100, CFAP43, CFAP45, CFD, CFP, CGNA, CGREF1, CHCHD3B, CHCHD4, CHIA.2, CHMP1A, CHMP1B, CHMP2A, CHMP2B, CHMP4BA, CHMP4C, CHMP5, CHORDC1, CHORDC1A, CHPFA, CHRD, CHRNE, CHS1, CHST10, CHST15, CHST3B, CHTF18, CHUK, CIAO2A, CIAPIN1, CIDEB, CIRBPA, CISD2, CITED4A, CKAP2, CKAP5, CKBA, CKBB, CKMT2A, CKS1B, CKS2, CLCC1, CLCN1A, CLCN2A, CLCN5B, CLDN1, CLDN11A, CLDN15A, CLDN15LA, CLDN15LB, CLDN7A, CLDN7B, CLDNA, CLDNE, CLDNI, CLIC3, CLIC5B, CLIC6, CLINT1A, CLIP1A, CLPTM1, CLPTM1L, CLSPN, CLTCA, CLUH, CMBL, CMC1, CMLC1, CMPK, CMTM4, CMYA5, CNDP2, CNGA3, CNGB1, CNIH1, CNIH4, CNMD, CNN1A, CNN1B, CNN3A, CNNM4B, CNOT1, CNPPD1, CNRIP1A, CNSTB, CNTN5, CNTNAP1, COA3A, COA8, COCH (PMID 39842856)
- COG1, COG4, COG6, COG7, COL10A1B, COL11A1A, COL11A1B, COL11A2, COL12A1, COL14A1A, COL1A1A, COL1A1B, COL21A1, COL22A1, COL27A1A, COL28A2A, COL2A1A, COL2A1B, COL4A6, COL5A2B, COL5A3B, COL6A1, COL6A6, COL8A1A, COL8A2, COL9A1B, COL9A2, COLCA2, COLEC12, COLGALT1, COLGALT1A, COMTA, COMTB, COMTD1, COPA, COPB2, COPG2, COQ8AB, CORO1A, CORO1CA, CORO2A, CORO2BA, CORO6, COX7A1, COX7A2L, CPA1, CPA4, CPAMD8, CPEB1A, CPEB4, CPED1, CPM, CPO, CPOX, CPQ, CPXM1A, CPXM1B, CRABP1A, CRABP2A, CRABP2B, CRACR2AB, CRB1, CRB3A, CREB3L1, CREB3L3, CREB3L3B, CREB5A, CREG1, CRFB1, CRFB16, CRIP2, CRISPLD1A, CRISPLD1B, CROT, CRTAP, CRY2, CRYBG1A, CRYGM2A, CRYGMX, CRYZ, CSDE1, CSNK1A1, CSNK1G2B, CSNK2A4, CSPG4, CST14A.1, CTH, CTHRC1A, CTNNA1, CTNNA2, CTNND1, CTNS, CTPS1A, CTSBA, CTSBB, CTSC, CTSD, CTSLA, CTSS2.1, CTU1, CUBN, CUL4B, CUZD1, CX34.4, CX39.9, CXADR, CXCL12A, CXCL12B, CXCL8A, CYB5B, CYB5R1, CYB5R2, CYBA, CYBC1, CYBRD1, CYC, CYFIP2, CYLD, CYLDB, CYP1A1, CYP21A2, CYP24A1, CYP27C1, CYP2AA12, CYP2AD6, CYP2AE1, CYP2G1, CYP2K19, CYP2N13, CYP2X7, CYP2Y3, CYP3A65, CYP3C3, CYP46A1.1, CYP7A1B, CYP8B1, CYSTM1, D2HGDH, DAAM, DAAM2, DAB2, DAD1, DAPK2A, DAPK3, DAZAP2, DBN1, DBT, DCAF7, DCN, DCP1A (PMID 39842856)
- DCT, DCX, DDC, DDHD1A, DDI2, DDR2A, DDR2L, DDRGK1, DDX1, DDX10, DDX18, DDX56, DEAF1, DEGS2, DENND2DA, DENND3, DEPDC1A, DEPDC1B, DEPDC5, DERL2, DESI1B, DESMB, DGAT1A, DGAT1B, DGAT2, DGKH, DGKI, DGKQ, DGLUCY, DHDDS, DHDH.1, DHRS1, DHRS11A, DHRS12, DHRS13B.2, DHRS13L1, DIABLOB, DIMT1L, DIP2BA, DIXDC1A, DKK1B, DLA, DLG1L, DLG2, DLG5A, DLGAP5, DLX4A, DMAC2L, DMXL1, DNAAF2, DNAJA1, DNAJA2A, DNAJA4, DNAJB11, DNAJB1A, DNAJB1B, DNAJB9B, DNAJC11B, DNAJC9, DNM2A, DNMT3AB, DNPEP, DNTTIP1, DNTTIP2, DOCK9B, DONSON, DPAGT1, DPEP1, DPF1, DPF3, DPM1, DPP4, DPP9, DPT, DPYD, DPYSL2B, DPYSL4, DPYSL5A, DRAM2B, DRAP1, DRC2, DRD4B, DSC2L, DSG2.1, DSN1, DST, DTNA, DTX4A, DTYMK, DUSP11, DUSP13, DUSP23B, DUSP3A, DUSP7, DVR1, DYNLRB2, DYRK1B, DYRK2, E2F7, E2F8, EAPP, EBPL, ECE1, ECI2, ECRG4A, ECT2, EDEM1, EDEM2, EDEM3, EDF1, EDN2, EDN3B, EDNRBA, EEVS, EFCAB1, EFEMP2B, EFNB2A, EFR3A, EGFL6, EGFRA, EHD1A, EHD1B, EHF, EHHADH, EI24, EIF1, EIF1B, EIF2AK2, EIF2B4, EIF3BA, EIF4A1A, EIF4BA, EIF4E1C, EIF4EBP1, EIF4G2A, EIF5, EIF5A2, EIF6, ELAVL1A, ELF1, ELMO3, ELOF1, ELOVL1A, ELOVL1B, ELOVL2, ELOVL4B, EMC2, EMC7, EMC9, EME1 (PMID 39842856)
- EMG1, EMID1, EML1, EML2, EMP1, EMX3, ENDOG, ENPP2, ENTPD4, ENTPD5A, ENTPD8, EPB41B, EPB41L1, EPB41L4A, EPCAM, EPD, EPDL1, EPDL2, EPDR1, EPHA2A, EPHA5, EPHB3, EPS15L1, EPS8A, EPS8L1A, EPS8L1B, EPS8L3B, ERAP1A, ERC1, ERCC6L, ERFL3, ERMP1, ERN1, ERO1B, ES1, ESCO2, ESD, ESPL1, ESR2A, ESS2, ESYT2A, ESYT3, ETF1B, ETHE1, ETNPPL, ETV7, EVPLA, EXO1, EXOC6B, EYA2, EYA4, EZH1, EZRA, EZRB, F11R.1, F2R, F2RL1.1, F2RL1.2, F3A, F5, F9B, FA2H, FAAH2A, FAAH2B, FABP1A, FABP2, FABP4B, FABP7A, FADD, FADS2, FADS6, FAIM2, FAIM2A, FAM111.2, FAM114A1, FAM117A, FAM118B, FAM151A, FAM162B, FAM167A, FAM200C, FAM20A, FAM210B, FAM234A, FAM3A, FAM49AL, FAM64A, FAM83C, FAM83D, FAM83HA, FANCA, FANCB, FANCL, FARSA, FAT1, FAUB, FBLIM1, FBLN2, FBLN5, FBP1A, FBP1B, FBXL2, FBXL7, FBXO30A, FBXO32, FBXO41, FBXO5, FCGBP, FCHO2, FDX2, FEN1, FER1L6, FERMT1, FERMT3B, FEV, FEZ1, FGB, FGF18B, FGF1B, FGF6B, FGF8A, FGFBP2B, FGFR1OP2, FGFR2, FGFR3, FGFRL1A, FGG, FHIT, FHL1B, FHL2B, FHL5, FILIP1, FILIP1L, FITM1, FKBP10B, FKBP2, FKBP3, FKBP9, FLCN, FLNB, FMNL3, FMODA, FN1A, FNDC1, FOSL1B, FOXI3B, FOXM1, FOXN1, FOXN2, FOXO1A (PMID 39842856)
- FOXO1B, FOXO4, FOXRED2, FREM1B, FREM3, FRK, FRRS1, FRRS1L, FRS2, FSCN1B, FSCN2B, FT1, FTH1A, FTHL27, FTR16, FTR82, FTR83, FTR85, FTR86, FUCA1.2, FXR2, FXYD6L, FZD7B, G2E3, G6PCA.1, G6PCA.2, G6PD, GABARAPB, GABRA5, GABRB2A, GADD45AA, GALC, GALNS, GALNT12, GALNT6, GALR2B, GAMT, GANAB, GANC, GAP43, GAR1, GAS2B, GASK1A, GATA2, GATM, GC, GCH1, GCH2, GCLC, GCLM, GDA, GDE1, GDF15, GDF2, GDI1, GDPD2, GDPD5, GDPD5B, GEN1, GET3, GFAP, GFPT1, GFPT2, GGCTA, GGPS1, GGT1B, GHITM, GHRB, GIPC2, GIT2A, GJD2B, GLB1, GLDC, GLI1, GLIS2B, GLMNB, GLOD5, GLRA4A, GLRX5, GLS2B, GLSA, GLTP, GLUD1B, GLULA, GMDS, GMPPAB, GMPPB, GMPR, GNAI1, GNAO1A, GNAO1B, GNAT1, GNAT2, GNAV1, GNAZ, GNB3B, GNG12A, GNG13B, GNG5, GNL3, GNPAT, GNPNAT1, GNPTG, GNSA, GNSB, GOLGA1, GOLPH3L, GOLT1BB, GOSR2, GOT1, GPA33A, GPAT3, GPBAR1, GPC1, GPCPD1, GPD1C, GPD2, GPIA, GPIB, GPNMB, GPR1, GPR108, GPR12, GPR156, GPR157, GPR37L1B, GPR39, GPR84, GPRC5C, GPX1A, GPX4B, GPX7, GRAMD3, GRAP, GRB10A, GRB14, GRHPRA, GRIK5, GRINAB, GRK1B, GRK7A, GRM1A, GRNA, GRNB, GSG2, GSKIP, GSR, GSS, GSTA.1, GSTK1 (PMID 39842856)
- GSTM.2, GSTO1, GSTO2, GSTP1, GSTR, GSTT1A, GSTZ1, GTF2B, GTF3C2, GTPBP2, GUCA1C, GUCA1D, GUCY2D, GUCY2F, GULP1, GYG1A, GYG1B, H2AX, H2AX1, H2AZ2B, H6PD, HAAO, HABP2, HACD2, HACD3, HACE1, HACL1, HADHAA, HADHAB, HADHB, HAGH, HAO2, HAPLN1A, HAPLN1B, HARS, HAUS4, HAX1, HBAE3, HBEGFA, HBP1, HCCSB, HDAC7B, HDHD3, HDHD5, HEATR3, HECTD3, HEMGN, HEPACAMA, HER12, HER13, HER2, HER6, HER8A, HER9, HERC4, HES6, HGD, HGS, HHIP, HHLA2A.1, HIBADHA, HIF1AB, HIF1AL2, HIGD1A, HINT3, HIP1RB, HK2, HLFB, HMBOX1A, HMBSA, HMBSB, HMCES, HMGB2B, HMGB3B, HMGCRB, HMGN2, HMGN3, HMMR, HMOX1A, HMOX2A, HNF1BB, HNF4B, HNRNPH1L, HOMER1B, HOMER2, HOOK3, HP1BP3, HPCA, HPDB, HPS5, HPSE, HS3ST3L, HSC70, HSD11B1L, HSD17B12A, HSD17B8, HSD3B7, HSP70.3, HSP90AB1, HSPA12B, HSPA13, HSPA4A, HSPA8, HSPA9, HSPB15, HSPB2, HSPB8, HSPBP1, HSPD1, HSPE1, HTATIP2, HTR3A, HTR4, HTRA1B, HYAL2A, HYAL4, HYOU1, IARS1, ID2B, IDE, IDH1, IFFO1A, IFI27.7, IFI30, IFI44F5, IFT57, IGF2R, IGFBP2A, IGFBP6A, IGFBP6B, IGFBP7, IGFN1, IGSF9A, IKBKG, IL10RB, IL12BA, IL17C, IL17RA1A, IL17REL, IL1RAP, IL4R.1, IL6ST, ILDR1B, ILLR3, ILRUN, ILVBL, INAB, INCENP, INHBB, INPP5B (PMID 39842856)
- INPP5D, INPP5KB, INPPL1A, IPMKB, IPO4, IPPK, IQGAP1, IQGAP3, IQSEC2A, IRAK3, IRF1B, IRF2A, IRF5, IRF6, IRF9, IRS2A, IRS2B, ISCA1, ISM2, ISX, ITCHB, ITFG1, ITGA11A, ITGA3A, ITGA5, ITGAV, ITGB1B.1, ITGB3A, ITIH1, ITIH3A, ITM2BB, ITPK1, ITPKA, ITPRID2, ITPRIP, ITSN2B, JAGN1B, JAK1, JPH1B, KAT2B, KAZALD2, KAZALD3, KBTBD8, KCMF1, KCNA6A, KCNAB2, KCNB2, KCNC3A, KCNC4, KCNH4B, KCNJ12B, KCNJ13, KCNJ15, KCNJ1A.1, KCNK10, KCNK1A, KCNN4, KCTD10, KCTD4, KCTD9A, KDELR2, KDF1A, KDM7AB, KEAP1A, KEAP1B, KERA, KIAA1549, KIAA1671, KIDINS220A, KIF11, KIF13A, KIF14, KIF15, KIF18A, KIF20A, KIF20BA, KIF20BB, KIF23, KIF2A, KIF2C, KIF4, KIF5BA, KIF5C, KIFC1, KITA, KLC1B, KLF1, KLF10, KLF15, KLF2A, KLF6A, KLHL22, KLHL24A, KLHL38, KLHL41B, KNL1, KNSTRN, KNTC1, KPNA2, KPNA3, KPNA6, KRCP, KRI1, KRT1-19D, KRT18A.2, KRT222, KRT4, KRT5, KRT73, KRT92, KRT95, KRT99, KRTCAP2, KRTCAP3, KYNU, L3MBTL4, LACTB, LACTB2, LACTBL1B, LAD1, LAMA1, LAMA3, LAMP1A, LAMP2, LAMP3, LAMTOR3, LARP4AA, LARS1, LASP1, LAYNB, LBR, LCP1, LCP2B, LDAH, LDB2B, LDHBA, LDHBB, LDLRA, LDLRAD4, LDLRAP1A, LDLRAP1B, LEAP2, LEMD1, LENG9, LEPR, LETM1, LETM2, LGALS2A, LGALS2B, LGALS9L5 (PMID 39842856)
- LGALSLB, LHFPL2B, LHFPL6, LIFRB, LIMA1, LIMA1A, LIMCH1A, LIMD2, LINGO3A, LIPCA, LIPH, LLGL2, LMAN2LB, LMF2A, LMO7B, LMOD1B, LONRF1, LONRF1L, LOXA, LOXL2B, LOXL4, LOXL5B, LPAR2B, LPAR3, LPCAT4, LPIN1, LPL, LPP, LRATA, LRATD1, LRCH1, LRCH4, LRP10, LRP2A, LRP8, LRRC1, LRRC2, LRRC38A, LRRC58B, LRRC59, LRRC8AA, LRRC8AB, LRRFIP2, LRRN1, LRSAM1, LSM12A, LSP1B, LSR, LTA4H, LTBR, LUM, LURAP1, LY97.2, LYSMD1, LZTS2B, M6PR, MACC1, MACO1A, MACROD1, MAFF, MAL2, MAMDC2B, MAN2B2, MANF, MANSC1, MAO, MAP1B, MAP1LC3A, MAP2K6, MAP3K14A, MAP3K22, MAP3K4, MAP3K7CL, MAP6A, MAP7D1A, MAPK12B, MAPK13, MAPK8IP1, MAPKAPK2A, MAPKAPK2B, MAPKAPK3, MAPRE1B, MAPTB, MARCKSB, MARS1, MARVELD2A, MARVELD2B, MARVELD3, MASP1, MAT2AA, MAT2AL, MATN1, MATN3B, MATN4, MB, MB21D2, MBD1A, MBD2, MBD3B, MBOAT1, MBOAT2A, MBOAT7, MCAMB, MCL1A, MCM3, MCM9, MCOLN1A, MCOLN3A, MCPH1, MCTP1, MCTP2A, MDC1, MDKA, MED24, MEF2CB, MEIS2B, MELTF, MEOX2B, MEP1A.2, MEP1B, METTL11B, METTL26, METTL8, MFAP2, MFAP5, MFRP, MFSD1, MFSD10, MFSD12A, MFSD6, MFSD6A, MGAT1A, MGAT2, MGP, MGST1.1, MGST3B, MHC1ZDA, MHC2DBB, MICAL2B, MICALL2A, MICALL2B, MINDY1, MINDY3, MIS18A, MIS18BP1, MITFA, MKI67, MKNK1, MKNK2A, MKRN2OS (PMID 39842856)
- MKXA, MLEC, MLXIP, MMADHCB, MMP11A, MMP13A, MMP14B, MMP2, MMP23BB, MMP30, MMP9, MND1, MOB1A, MOB2A, MOB3A, MOGAT2, MOGAT3B, MOGS, MON2, MORC2, MORN4, MOSPD2, MOV10A, MPDZ, MPEG1.1, MPV17, MPV17L2, MPZL1L, MRC1A, MRE11A, MREG, MRM3A, MROH1, MRPS11, MRPS22, MRTFB, MS4A17A.16, MS4A17A.17, MSH2, MSH3, MSI1, MSL2A, MSL3, MSLNL, MSNB, MSS51, MSTO1, MSX2A, MSXB, MTAP, MTCL1, MTDHA, MTFR1, MTHFD1A, MTHFD2, MTHFS, MTMR7A, MTPN, MTSS1, MTUS1A, MUC15, MUC19, MUC4, MUC5AC, MVP, MXA, MXRA8A, MYADML2, MYBL2B, MYBPC1, MYBPC2B, MYCBP, MYD88, MYH10, MYH11A, MYH7, MYHB, MYHC4, MYHZ2, MYL12.1, MYL9A, MYLIPB, MYLK4B, MYLKB, MYO18AA, MYO1CA, MYO1EB, MYO1F, MYO3A, MYO3B, MYO5A, MYO5B, MYO5C, MYO7AA, MYO9AA, MYOC, MYOD1, MYORG, MYOT, MYOZ1A, MYOZ2A, MYOZ2B, MYPN, NA, NAA40, NAB1A, NAB1B, NACAD, NADKA, NADKB, NAF1, NAGK, NALCN, NAMPT1, NANSA, NAPAB, NAPSA, NARF, NARFL, NARS1, NAT10, NAT16, NBEAL2, NBL1, NBR1B, NCALDB, NCAM3, NCANB, NCAPD3, NCAPG, NCAPG2, NCAPH, NCCRP1, NCK2A, NCKIPSD, NCS1B, NCSTN, NDC80, NDFIP1, NDST2A, NDUFA4L2A, NDUFAF2, NECAB2, NECTIN4A, NEK7, NENF, NEU1, NEU3.3, NEU4, NEURL2 (PMID 39842856)
- NEUROG1, NEXN, NFE2L1A, NFE2L1B, NFE2L2B, NFIL3, NFKB1, NFKBIAA, NFS1, NFU1, NFYBA, NGDN, NHP2, NHSL1B, NIBAN1, NIBAN2A, NIFK, NIM1K, NIPA2, NIPAL3, NIPAL4, NIPSNAP1, NIPSNAP3A, NKL.4, NKX6.2, NLRC3L, NLRC5, NLRP3, NLRX1, NMD3, NME2A, NMRK2, NMT1A, NMT1B, NOMO, NONO, NOP2, NOSIP, NOSTRIN, NOTCH3, NOTUM1A, NOVA1, NOXA1, NPAS4B, NPC1, NPC1L1, NPC2, NPDC1B, NPLOC4, NPM1A, NPTNB, NPVF, NR4A1, NRAP, NRARPA, NRAS, NRBF2B, NRG1, NSDHL, NSFL1C, NSL1, NSUN2, NT5C1BB, NT5C3, NTF3, NTN2, NTN5, NTRK1, NTS, NTSR1, NUAK1A, NUCB1, NUCB2A, NUCKS1A, NUDC, NUDT12, NUDT3B, NUDT9, NUF2, NUFIP2, NUMB, NUP37, NUP50, NUP98, NUPR1B, NUS1, NUSAP1, OACYL, OAZ1A, OCA2, OCIAD2, ODC1, OIT3, OLA1, OLFCB1, OLFCQ3, OLFM4, OLFML2A, OLFML2B, OPN1LW1, OPN4B, OPTN, ORMDL1, OS9, OSBPL10B, OSBPL11, OSBPL2B, OSER1, OSGN1, OSTC, OTOS, OTUD6B, OXNAD1, PA2G4B, PACSIN1B, PACSIN2, PAG1, PAK1IP1, PAK4, PAK6B, PALM2AKAP2, PALM3, PANK1A, PANX3, PAPLN, PAPPAB, PAPSS2A, PAQR5A, PAQR5B, PARAPINOPSINB, PARD3, PARD3AB, PARD6B, PARP1, PARP10, PARP12, PARP14RS1, PARP16, PARP3, PARP6B, PARPBP, PARVAA, PASK, PAWR, PAX1A, PBLD, PBXIP1B, PCARE, PCDH10B, PCDH12 (PMID 39842856)
- PCDH18B, PCDH1B, PCLAF, PCM1, PCNA, PCOLCEB, PCSK5, PCSK7, PCTP, PCYT2, PDAP1A, PDCD10A, PDCD2, PDCD2L, PDCD6, PDCD6IP, PDCD7, PDE4A, PDE4CB, PDE4D, PDE6A, PDE6C, PDE6HA, PDE9A, PDGFAB, PDGFRL, PDK2A, PDLIM1, PDLIM2, PDLIM3A, PDLIM3B, PDLIM4, PDSS1, PDXDC1, PDZRN3B, PEAK1, PEBP1, PELO, PER3, PES, PEX11B, PEX5L, PFKFB3, PFKFB4A, PFKMA, PFN2, PFN2L, PGAM5, PGAP4, PGBD5, PGD, PGP, PHACTR4, PHACTR4B, PHAX, PHB, PHB2A, PHB2B, PHF1, PHF19, PHIP, PHLDA2, PHYHD1, PI16, PI4K2A, PIBF1, PIEZO1, PIGB, PIGK, PIGS, PIK3C3, PIK3CB, PIK3CG, PIK3R1, PIK3R4, PIM1, PINX1, PIP4K2AB, PIP4K2C, PIP4K2CB, PIP5K1AB, PITPNAA, PITPNAB, PITRM1, PITX3, PKD1, PKDCC, PKHD1L1.1, PKLR, PKMB, PKMYT1, PKP1B, PLA1A, PLA2G15, PLA2G4A, PLA2G7, PLAA, PLAC8.2, PLAG1, PLAUR, PLB1, PLBD1, PLCXD2, PLECA, PLECB, PLEKHA1B, PLEKHA7, PLEKHA8, PLEKHG1, PLEKHG4, PLEKHG7, PLEKHH2, PLEKHJ1, PLEKHM2, PLEKHN1, PLIN2, PLK1, PLK4, PLLP, PLP1B, PLPP2A, PLPP2B, PLXDC1, PLXDC2, PLXNB2A, PMELA, PMELB, PMM2, PMP22, PNP4A, PNP4B, PNP5B, PNPLA3, PNPLA6, PNPLA7, PODXL2, POFUT1, POLA1, POLM, POLR2J, POLR3C, POLR3D, POMP, POMT2, PONZR2, PONZR4, POPDC2, PORA, PORB, POSTNB (PMID 39842856)
- POT1, POU6F1, PPA1A, PPA1B, PPAT, PPDPFA, PPFIBP1A, PPFIBP1B, PPFIBP2A, PPIAA, PPIAB, PPID, PPIP5K1B, PPIP5K2, PPN, PPP1CC, PPP1R10, PPP1R13L, PPP1R14BA, PPP1R15A, PPP1R15B, PPP1R3B, PPP1R3CB, PPP1R9A, PPP1R9ALA, PPP1R9BA, PPP1R9BB, PPP2CA, PPP2R2BB, PPP2R2CA, PPP2R3A, PPP4CB, PPP4R1, PPP5C, PPRC1, PRDM1A, PRDX2, PRDX4, PRDX5, PRDX6, PREP, PREX1, PRF1.3, PRF1.5, PRG4B, PRICKLE2B, PRIM1, PRIMPOL, PRKAB1A, PRKAB1B, PRKAG1, PRKAG3B, PRKCBB, PRKD2, PROB1, PROCA1, PRODHA, PROZA, PRPH2A, PRPH2B, PRPS1A, PRPS1B, PRRG2, PRRG4, PRRT2, PRRX1B, PRSS35, PRSS56, PRSS60.2, PRTFDC1A, PRTFDC1B, PRXL2B, PRXL2C, PSAP, PSAT1, PSENEN, PSMA1, PSMA2, PSMA3, PSMA4, PSMA5, PSMA6A, PSMA6B, PSMA8, PSMB1, PSMB10, PSMB2, PSMB3, PSMB4, PSMB5, PSMB6, PSMB7, PSMB9A, PSMC1A, PSMC1B, PSMC2, PSMC3, PSMC4, PSMC5, PSMC6, PSMD1, PSMD11A, PSMD11B, PSMD13, PSMD14, PSMD2, PSMD3, PSMD4A, PSMD5, PSMD6, PSMD7, PSMD8, PSME4A, PTCD3, PTCHD3, PTDSS1, PTER, PTGER2B, PTGES3B, PTGFRN, PTGIS, PTGR1, PTGS2A, PTGS2B, PTK6B, PTP4A2B, PTP4A3A, PTPN1, PTPN11B, PTPN13, PTPN18, PTPN23A, PTPN2B, PTPN3, PTPN4A, PTPN4B, PTPRC, PTPRH, PTPRK, PTRH1, PTS, PTTG1, PTX3A, PUS10, PUS3, PVALB6, PVRL2L, PXK, PXNA, PYCR1B (PMID 39842856)
- PYGMB, PYROXD1, PYROXD2, QDPRA, QDPRB1, RAB10, RAB11A, RAB11AL, RAB11FIP4A, RAB14, RAB18B, RAB1A, RAB1BA, RAB21, RAB24, RAB25A, RAB33A, RAB38, RAB3C, RAB43, RAB5B, RAB5C, RAB5IF, RAB7A, RAB8A, RABAC1, RABEP2, RABGAP1, RAC1, RAC1B, RACGAP1, RAD23AB, RAD51, RAD51AP1, RADX, RAF1B, RAG1, RANBP1, RANBP10, RAP1B, RAP2B, RAP2C, RAPGEF5, RASSF10, RBBP8, RBL1, RBM12BA, RBM14A, RBM24B, RBM47, RBP1.1, RBP4, RBP7B, RCN3, RDH10B, RDH11, RDH12L, RDH20, RDH5, RDH8B, RDM1, REC8B, REEP3, REEP5, RELA, RELB, RER1, RETREG1, RFC5, RFESD, RFNG, RFX1A, RGMA, RGRA, RGRB, RGS12A, RGS16, RGS3, RGS5, RGS9A, RGS9B, RGS9BP, RH50, RHAG, RHBDD1, RHBDD2, RHBDF1, RHBDL2, RHCGB, RHOA, RHOAB, RHOB, RHOUA, RHOV, RHPN2, RIDA, RILPL2, RIMKLB, RIN2, RIOK3, RIPK3, RIPK4, RLBP1B, RMC1, RNASET2, RND3A, RNF10, RNF103, RNF114, RNF128, RNF128A, RNF139, RNF14, RNF144B, RNF145A, RNF166, RNF170, RNF183, RNF31, RNF34A, RNF5, RNMT, RNPC3, RNPEPL1, ROBO1, ROM1A, RORAA, RPAP3, RPE65A, RPGRIP1L, RPIA, RPL7L1, RPS11, RPS6KA3A, RPS6KB1A, RPZ4, RRAGA, RRAGCA, RRAS, RRH, RRM1, RRN3, RRP9, RRS1, RTBDN, RTCA, RTCB, RTN3, RTN4IP1, RUNDC3A (PMID 39842856)
- RUNDC3AA, RUNX3, RUSC2, RWDD2B, RXRGB, S100U, SACM1L, SACS, SALL1B, SAMSN1, SAR1B, SARS1, SAT1A.2, SBF2, SBK3, SBNO1, SCAMP2L, SCAMP5B, SCARB2, SCCPDHA.1, SCEL, SCIN, SCINLA, SCML4, SCN8AA, SCO1, SCUBE1, SCXB, SDC4, SDCBP2, SDE2, SDF2, SDR16C5A, SDR16C5B, SEC22BA, SEC23A, SEC24A, SEC24C, SELENOF, SELENOI, SELENOK, SELENOO1, SELENOP, SELENOT1B, SELENOW2A, SELP, SEMA3D, SEMA3E, SEMA3FA, SEPSECS, SEPT8A, SEPT8B, SEPTIN2, SEPTIN3, SERINC2, SERP1, SERPINA10A, SERPINB14, SERPINE1, SERPINE2, SERPINF1, SERPING1, SERPINH1A, SERTAD2A, SESN1, SESN3, SETBP1, SFMBT2, SFRP1A, SFRP2, SFRP5, SFT2D1, SFTPBB, SFXN5, SGCG, SGK2A, SGMS2A, SGMS2B, SGPP2, SH2B3, SH3BGRL2, SH3D21, SH3PXD2AB, SH3RF2, SH3TC2, SH3YL1, SHC3, SHF, SHISA4, SHPK, SHQ1, SHROOM2, SHRPRBCK1R, SIDT2, SIRT7, SIS, SKA1, SKA3, SKI, SKIB, SKOR1A, SLC10A2, SLC11A2, SLC12A10.3, SLC12A5, SLC13A2, SLC13A3, SLC15A4, SLC16A13, SLC16A6, SLC16A9A, SLC17A7A, SLC17A9B, SLC19A1, SLC19A3A, SLC1A2A, SLC1A2B, SLC1A3B, SLC1A5, SLC22A13B, SLC22A2, SLC22A23, SLC22A6L, SLC22A7B.3, SLC23A1, SLC23A2, SLC24A1, SLC24A5, SLC25A10, SLC25A17, SLC25A20, SLC25A24, SLC25A29, SLC25A33, SLC25A36B, SLC25A37, SLC25A38B, SLC25A3A, SLC25A40, SLC25A42, SLC25A44A, SLC25A48, SLC25A55A, SLC25A6, SLC26A11, SLC26A5, SLC26A6, SLC27A1B, SLC27A4, SLC29A1B (PMID 39842856)
- SLC29A2, SLC2A12, SLC2A15B, SLC2A1B, SLC2A2, SLC2A9, SLC30A10, SLC30A1A, SLC30A4, SLC30A5, SLC30A7, SLC33A1, SLC35A2, SLC35B4, SLC35C1, SLC35D1B, SLC35E3, SLC35F6, SLC36A1, SLC36A4, SLC37A1, SLC37A2, SLC38A10, SLC38A11, SLC38A6, SLC38A7, SLC38A9, SLC39A1, SLC39A3, SLC3A2A, SLC43A1A, SLC43A2B, SLC44A4, SLC45A2, SLC46A2, SLC47A1, SLC47A3, SLC48A1A, SLC49A3, SLC4A10A, SLC4A1A, SLC4A2B, SLC4A4B, SLC4A5, SLC51A, SLC5A3, SLC5A6A, SLC5A8, SLC6A11, SLC6A15, SLC6A19A.1, SLC6A19A.2, SLC6A19B, SLC6A22.2, SLC71A1-2, SLC7A10A, SLC7A11, SLC7A2, SLC7A3B, SLC7A9, SLC8A1B, SLC8A2A, SLC9A1, SLC9A1B, SLC9A7, SLC9B2, SLCO1C1, SLCO2A1, SLCO2B1, SLCO5A1A, SLIT1A, SMARCA1, SMARCAD1, SMARCD3A, SMC2, SMC4, SMG7, SMIM29, SMIM4, SMIM8, SMO, SMOX, SMPD3, SMTN, SMTNL1, SMYD1B, SMYD2B, SMYD4, SMYHC2, SNAP23.1, SNAP29, SNX11, SNX13, SNX14, SNX6, SNX7, SNX9B, SOAT1, SOD2, SOD3B, SOGA1, SOGA3A, SORBS3, SORT1A, SOSTDC1A, SOWAHC, SOWAHCB, SOX19A, SOX6, SOX8, SP7, SP8A, SP8B, SPA17, SPAG1, SPAG8, SPAG9, SPARC, SPARCL1, SPATS1, SPC24, SPC25, SPDL1, SPEG, SPIC, SPINK2.1, SPINT1A, SPINT2, SPNS1, SPON2B, SPPL2, SPRB, SPRY2, SPSB3A, SPTBN4, SPTLC2B, SPTLC3, SQSTM1, SRGAP1A, SRGN, SRP14, SRPRA, SRPRB, SRPX, SRXN1, SSBP3B, SSTR5, ST14A, ST3GAL1L, ST6GALNAC5B (PMID 39842856)
- ST8SIA7.1, STAC3, STAM, STAM2, STAMBPA, STAP2A, STAP2B, STARD3, STARD8, STAT5B, STIL, STIM1B, STIM2B, STIMATE, STING1, STK10, STK17AL, STK17B, STK26, STK35, STK38A, STMN1A, STMN2A, STMN2B, STOML2, STOML3B, STON2, STRA6, STRAP, STS, STT3A, STX12, STX1B, STX2A, STX5A, STX7L, STXBP2, STXBP3, STYK1A, SUCLG2, SUCO, SULT1ST3, SULT1ST6, SULT2ST3, SULT5A1, SULT6B1, SURF4, SUSD2, SVOPL, SWAP70B, SYCP1, SYN2, SYN2A, SYNE1, SYNGR1A, SYNGR2A, SYNJ2BP, SYNPO2, SYNPO2B, SYNPO2LA, SYNRG, SYPL2A, SYT3, SYT5A, SYT9B, SYTL2, SYTL2B, SYVN1, TACC3, TACR1B, TAF9, TAGAPA, TAGLN, TAGLN3B, TAL2, TALDO1, TANC1, TANGO2, TANK, TAOK3, TAP2T, TAPBPL, TARBP1, TARDBPL, TARS1, TAT, TATDN2, TAX1BP1B, TAX1BP3, TBC1D1, TBC1D10A, TBC1D12B, TBC1D15, TBC1D17, TBC1D2, TBC1D20, TBC1D2B, TBCA, TBCB, TBXAS1, TCEA3, TCNBA, TCP1, TDO2B, TDRD3, TDRD5, TENT5AA, TENT5AB, TEP1, TERT, TES, TEX12, TEX15, TEX2, TEX264A, TFA, TFAM, TFB2M, TFDP1A, TFE3A, TFEC, TFG, TFPIA, TFR1B, TG, TGFB1A, TGFBI, TGFBR2, TGM1L1, TGM5, TGM5L, THA1, THBS1B, THEM4, THNSL2, THRAB, THRAP3A, THUMPD3, TICRR, TIMM17A, TIMM44, TINAGL1, TINF2, TIPARP, TJP2A, TJP3, TK1, TKTA, TKTB, TLCD1 (PMID 39842856)
- TLCD2, TLCD4B, TLCD5, TM2D1, TM4SF4, TM6SF2, TM9SF3, TM9SF4, TM9SF5, TMBIM1A, TMC6, TMC7, TMCC1A, TMED10, TMED4, TMED5, TMED9, TMEM106C, TMEM110L, TMEM115, TMEM119B, TMEM120B, TMEM125B, TMEM126A, TMEM130, TMEM131, TMEM150B, TMEM154, TMEM182B, TMEM183A, TMEM19, TMEM201, TMEM229B, TMEM236, TMEM25, TMEM255A, TMEM255B, TMEM256, TMEM259, TMEM263, TMEM30AB, TMEM30B, TMEM33, TMEM38A, TMEM41AA, TMEM41B, TMEM42A, TMEM45B, TMEM51B, TMEM54A, TMEM59L, TMEM62, TMEM63A, TMEM63BA, TMEM65, TMEM68, TMEM71, TMEM72, TMEM79A, TMEM79B, TMEM97, TMOD2, TMPOA, TMPPE, TMPRSS13A, TMPRSS13B, TMPRSS15, TMPRSS2, TMPRSS4A, TMSB, TMX1, TMX2B, TNC, TNFRSF11B, TNFRSF12A, TNFRSF1A, TNFRSF9A, TNFRSFA, TNFSF10, TNFSF12, TNIKA, TNK1, TNKS1BP1, TNN, TNNI1B, TNNI1C, TNRC6A, TOB1A, TOM1, TOMM20A, TOMM34, TOMM40L, TOP1MT, TOP2A, TOR1, TP53, TP53BP2A, TP63, TPCN2, TPI1B, TPM1, TPM2, TPMT.1, TPP1, TPP2, TPPP3, TPR, TPRA1, TPRB, TPRG1, TPX2, TRABD2B, TRAF3IP2L, TRAF4B, TRAF6, TRAF7, TRAM1, TREH, TRHR, TRIB2, TRIM101, TRIM16, TRIM23, TRIM25, TRIM35-20, TRIM45, TRIM46B, TRIM55A, TRIM69, TRIM9, TRIOBPA, TRIOBPB, TRIP10A, TRMT6, TRMT61A, TRPA1, TRPM1A, TSG101B, TSPAN10, TSPAN12, TSPAN13A, TSPAN13B, TSPAN15, TSPAN31, TSPAN34, TSPAN36, TSPAN4A, TSPAN5B, TSTA3, TSTD1 (PMID 39842856)
- TSTD2, TTC22, TTC38, TTC39A, TTC39B, TTK, TTLL7, TTYH3, TUBA1A, TUBA1C, TUBA8L, TUBA8L3, TUBB2, TUBB4B, TUBB5, TUBGCP3, TUT4, TWF1A, TWSG1B, TXN, TXNDC11, TXNDC12, TXNL1, TXNRD3, TYMS, TYR, TYRP1B, U2AF2A, UACAB, UAP1, UBA2, UBA7, UBAC2, UBAP1, UBE2A, UBE2C, UBE2D1B, UBE2J2, UBE2KB, UBE2V1, UBE2Z, UBE3A, UBE3C, UBE4B, UBFD1, UBI-P63E, UBL7B, UBQLN4, UBR4, UBR7, UBXN4, UCMAA, UCP3, UEVLD, UFD1L, UFM1, UGDH, UGGT1, UGT1A7, UGT1B7, UGT2A4, UGT2B1, UGT5B4, UGT5E1, UGT5G1, UGT5G2, UGT8, UHRF1BP1L, ULK1A, UMODL1, UNC119B, UNC45B, UNC5C, UNC93B1, UNGA, UNM_SA1261, UOX, UQCRH, URGCP, UROD, USH1C, USH1G, USH2A, USP14, USP16, USP38, USP4, USP43A, USP5, USP54A, USTA, UTP15, VAC14, VAMP1, VAMP3, VAMP8, VANGL1, VAPAL, VAPB, VARS1, VAV3, VCLA, VCLB, VCP, VDAC1, VDAC2, VEGFAB, VGF, VGLL2B, VIL1, VKORC1L1, VMP1, VPS37A, VPS37BA, VPS37BB, VPS4B, VPS52, VSIG10, VSIG8B, VSTM4A, VTA1, VWA5A, VWA7, WASF2, WASHC5, WBP2, WDCP, WDR76, WDR83OS, WDR92, WFDC1, WFDC8, WIPF1A, WIPI1, WLS, WNK2, WNT2BB, WNT5B, WNT6B, WWTR1, XIAP, XPNPEP1, XPO1A, XPO1B, XPOT, XRRA1, XXYLT1, XYLB, XYLT2, YAP1 (PMID 39842856)
- YARS1, YDJC, YIF1A, YIPF2, YIPF5, YIPF6, YME1L1B, YRDC, YWHABL, YWHAG1, YWHAZ, ZBED5, ZBTB11, ZBTB49, ZBTB7B, ZDHHC13, ZDHHC16B, ZDHHC18A, ZDHHC21, ZDHHC23B, ZDHHC3B, ZDHHC7, ZFAND2A, ZFAND5B, ZFAND6, ZFP36L1A, ZFP592, ZFYVE28, ZG16, ZHX3, ZMP:0000001048, ZMP:0000001114, ZMYM4, ZMYND8, ZNF106A, ZNF1124, ZNF217, ZNF280D, ZNF362A, ZNF362B, ZNF366, ZNF367, ZNF385C, ZNF618, ZNF644A, ZNF652, ZNF703, ZNF729, ZNF750, ZNF800, ZNFX1, ZP1, ZPLD1A, ZPR1, ZRANB1, ZYG11, ZYX, ZZEF1 (PMID 39842856)
